Pathway figure: Cytokines that inhibit or stimulate melanogenesis
Paper: Roles of inflammation factors in melanogenesis. Chuhan Fu, et al. Mol Med Rep. 2020 Mar;21(3):1421-1430. PMC7002987, Figure 3
Text mining of the figure suggests these Homo sapiens genes: TNF, IL1B, IL33

Caption: Cytokines that inhibit or stimulate melanogenesis. Cytokines such as TNF, IL-17 and IL-1β inhibit melanogenesis by suppressing the PKA or MAPK pathway. While cytokines such as IL-18, IL-33 and GM-CSF stimulate melanogenesis by stimulating the PKA or MAPK pathway. IL-4 stimulates melanogenesis by stimulating the STAT pathway. PGE2, PGF2, IL-1α and IL-6 stimulate melanogenesis through unidentified signaling pathways. TNF, tumor necrosis factor; IL-17, interleukin-17; IL-1β, interleukin-1β; IL-18, interleukin-18; IL-33, interleukin-33; GM-CSF, granulocyte-macrophage colony stimulating factor; IL-4, interleukin-4; PGE2, prostaglandin E2; PGF2, prostaglandin F2; IL-1α, interleukin-1α; IL-6, interleukin-6; PKA, protein kinase A; MAPK, mitogen activated protein kinase; STAT, signal transducer and activator of transcription; TYR, tyrosinase; TRP-1, tyrosinase-related protein-1; TRP-2, tyrosinase-related protein-2.
